# ZNT3-ZNT4 proton-coupled zinc antiporter complex
Type: complex
Organism: Homo sapiens
Identifier: SIGNOR-C689
Members: SLC30A4, SLC30A3

Targets:
ZNT3-ZNT4 proton-coupled zinc antiporter complex (complex) up-regulates the quantity of zinc(2+) (chemical) by relocalization (indirect). PMID 29048339